Reaction: H2O + Demethylmycophenolyl-CoA <-> Coenzyme A + Demethylmycophenolic acid (SABIO-RK)

Penicillium brevicompactum: Carboxylic ester hydrolases (EC 3.1.1), mpaH' (A0A0B5LB55). Source: Compartmentalized biosynthesis of mycophenolic acid (PMID 31209052).
  H2O + Demethylmycophenolyl-CoA => Demethylmycophenolic acid + Coenzyme A